fexofenadine
Homo sapiens, Comparative Toxicogenomics Database, MeSH C093230

Fexofenadine results in decreased expression of mRNA:
- CXCL8, EREG, IL1A, IL1B, MET, PTGS2, SLC7A11 (PMID 32816093)
- CCL17, CCL22 (PMID 21109747)

Fexofenadine results in decreased expression of protein:
- CCL17, CCL22 (PMID 21109747)
- ICAM1 (PMID 16270723)

Fexofenadine results in decreased phosphorylation of mRNA:
- MAPK1, MAPK3 (PMID 21109747)

Fexofenadine results in increased expression of mRNA:
- PID1, SLPI (PMID 32816093)

Fexofenadine results in increased activity of protein mutant form:
- KCNH2 (PMID 12070109)

Interactions in context:
- ABCB1 gene SNP affects the susceptibility to fexofenadine (PMID 15536457)
- Itraconazole promotes the reaction [ABCB1 gene SNP affects the susceptibility to fexofenadine] (PMID 16084853)
- Plant Extracts promotes the reaction [ABCB1 protein results in increased transport of fexofenadine] (PMID 12545142)
- Adenosine Triphosphate promotes the reaction [ABCB11 protein results in increased uptake of fexofenadine] (PMID 18245269)
- [SLCO1B1 protein co-treated with ABCC2 protein] results in increased uptake of fexofenadine (PMID 18180276)
- [SLCO1B3 protein co-treated with ABCC2 protein] results in increased uptake of fexofenadine (PMID 18180276)
- fexofenadine inhibits the reaction [Arsenic Trioxide results in increased expression of CAPN1 protein] (PMID 40041754)
- fexofenadine inhibits the reaction [Lipopolysaccharides results in increased expression of CCL11 mRNA] (PMID 15460210)
- fexofenadine inhibits the reaction [Lipopolysaccharides results in increased expression of CCL11 protein] (PMID 15460210)
- fexofenadine inhibits the reaction [TNF protein results in increased expression of CCL11 protein] (PMID 15460210)
- fexofenadine inhibits the reaction [Lipopolysaccharides results in increased expression of CCL5 mRNA] (PMID 15460210)
- fexofenadine inhibits the reaction [Lipopolysaccharides results in increased expression of CCL5 protein] (PMID 15460210)
- fexofenadine inhibits the reaction [TNF protein results in increased expression of CCL5 protein] (PMID 15460210)
- fexofenadine inhibits the reaction [[Histamine binds to and results in increased activity of HRH1 protein] which results in increased expression of GUSB protein] (PMID 11238657)
- fexofenadine inhibits the reaction [Histamine results in increased expression of GUSB protein] (PMID 11238657)
- fexofenadine binds to and results in decreased activity of HRH1 protein (PMID 11238657)
- fexofenadine inhibits the reaction [[Histamine binds to and results in increased activity of HRH1 protein] which results in increased abundance of Calcium] (PMID 11238657)
- fexofenadine inhibits the reaction [Histamine results in increased expression of IL6 protein] (PMID 11238657)
- E 4031 inhibits the reaction [fexofenadine results in increased activity of KCNH2 protein mutant form] (PMID 12070109)
- fexofenadine inhibits the reaction [Arsenic Trioxide results in decreased expression of KCNH2 protein] (PMID 40041754)
- fexofenadine inhibits the reaction [Arsenic Trioxide results in increased degradation of KCNH2 protein] (PMID 28521025)
- fexofenadine inhibits the reaction [Arsenic Trioxide results in increased expression of MALAT1] (PMID 40041754)
- fexofenadine inhibits the reaction [TNF protein results in increased activity of MMP2 protein] (PMID 15663564)
- fexofenadine inhibits the reaction [TNF protein results in increased expression of MMP2 mRNA] (PMID 15663564)
- fexofenadine inhibits the reaction [TNF protein results in increased expression of MMP2 protein] (PMID 15663564)
- fexofenadine inhibits the reaction [TNF protein results in increased activity of MMP9 protein] (PMID 15663564)
- fexofenadine inhibits the reaction [TNF protein results in increased expression of MMP9 mRNA] (PMID 15663564)
- fexofenadine inhibits the reaction [TNF protein results in increased expression of MMP9 protein] (PMID 15663564)
- fexofenadine inhibits the reaction [TNF protein results in increased activity of NFKB1 protein] (PMID 15663564)
- [fexofenadine co-treated with Rifampin] results in increased activity of NR1I2 protein (PMID 20869355)
- fexofenadine inhibits the reaction [TNF protein results in increased activity of RELA protein] (PMID 15663564)
- SLCO1B1 protein results in increased uptake of fexofenadine (PMID 18245269)
- Cyclosporine inhibits the reaction [SLCO1B3 protein results in increased uptake of fexofenadine] (PMID 18180276)
- Rifampin inhibits the reaction [SLCO1B3 protein results in increased uptake of fexofenadine] (PMID 18180276)
- SLCO1B3 protein results in increased uptake of fexofenadine (PMID 18245269)
- fexofenadine inhibits the reaction [TNF protein results in increased expression of TIMP1 protein] (PMID 15663564)
- fexofenadine inhibits the reaction [TNF protein results in increased expression of TIMP2 protein] (PMID 15663564)

Effects on cell and tissue processes:
- fexofenadine inhibits the reaction [Arsenic Trioxide results in increased regulation of ventricular cardiac muscle cell action potential], in Induced Pluripotent Stem Cells, Muscle Cells (PMID 28521025)
- fexofenadine affects steroid biosynthetic process, in Adrenal Cortex, Cell Line, Tumor (PMID 29409762)
- [fexofenadine affects steroid biosynthetic process] which affects the chemical synthesis of 17-alpha-Hydroxypregnenolone, in Adrenal Cortex, Cell Line, Tumor (PMID 29409762)
- [fexofenadine affects steroid biosynthetic process] which affects the chemical synthesis of Adrenal Cortex Hormones, in Adrenal Cortex, Cell Line, Tumor (PMID 29409762)
- [fexofenadine affects steroid biosynthetic process] which affects the chemical synthesis of Androgens, in Adrenal Cortex, Cell Line, Tumor (PMID 29409762)
- [fexofenadine affects steroid biosynthetic process] which affects the chemical synthesis of Pregnenolone, in Adrenal Cortex, Cell Line, Tumor (PMID 29409762)
